Left side:
- apo-[corrinoid adenosyltransferase]: GENERIC:14743; reactive part an L-alpha amino acid residue (CHEBI:83228)
- cob(II)alamin: CHEBI:16304; formula C62H88CoN13O14P, charge 0; SMILES CC1=C2N3[C@@H]4[C@H](CC(N)=O)[C@@]2(C)CCC(=O)NC[C@@H](C)OP(=O)([O-])O[C@H]2[C@@H](O)[C@H](O[C@@H]2CO)n2c[n+](c5cc(C)c(C)cc52)[Co-3]325[N+]3=C1[C@@H](CCC(N)=O)C(C)(C)C3=CC1=[N+]2C(=C(C)C2=[N+]5[C@]4(C)[C@@](C)(CC(N)=O)[C@@H]2CCC(N)=O)[C@@](C)(CC(N)=O)[C@@H]1CCC(N)=O
Right side:
- cob(II)alamin-[corrinoid adenosyltransferase]: GENERIC:14742; reactive part cob(II)alamin (CHEBI:16304, position A); reactive part an L-alpha amino acid residue (CHEBI:83228)
Reaction SMILES (left to right): *N[C@@H](*)C(*)=O.[H][C@]12[C@H](CC(N)=O)[C@@]3(C)CCC(=O)NC[C@@H](C)OP(=O)([O-])O[C@H]4[C@@H](O)[C@H](O[C@@H]4CO)N4/C=[N+](\C5=CC(C)=C(C)C=C54)[Co-3]456N1/C3=C(/C)C1=[N+]4/C(=C\C3=[N+]5/C(=C(/C)C4=[N+]6[C@]2(C)[C@@](C)(CC(N)=O)[C@@H]4CCC(N)=O)[C@@](C)(CC(N)=O)[C@@H]3CCC(N)=O)C(C)(C)[C@@H]1CCC(N)=O>>[H][C@]12[C@H](CC(N)=O)[C@@]3(C)CCC(=O)NC[C@@H](C)OP(=O)([O-])O[C@H]4[C@@H](O)[C@H](O[C@@H]4CO)N4/C=[N+](\C5=CC(C)=C(C)C=C54)[Co-3]456N1/C3=C(/C)C1=[N+]4/C(=C\C3=[N+]5/C(=C(/C)C4=[N+]6[C@]2(C)[C@@](C)(CC(N)=O)[C@@H]4CCC(N)=O)[C@@](C)(CC(N)=O)[C@@H]3CCC(N)=O)C(C)(C)[C@@H]1CCC(N)=O.*N[C@@H](*)C(*)=O
Status: approved, chemically balanced.

Literature: PMID:5946606, PMID:19933577, PMID:11148030, PMID:7860601, PMID:10894741, PMID:11408479

These participants make up RHEA:56788: apo-[corrinoid adenosyltransferase] + cob(II)alamin = cob(II)alamin-[corrinoid adenosyltransferase]
Cross-references: EcoCyc RXN-19340; MetaCyc RXN-19340
Comment: RHEA:56788 part-of RHEA:28671 RHEA:56788 part of RHEA:66828
